gja3 (ZFIN:ZDB-GENE-031217-3)
Organism: Danio rerio
Type: Gene Ontology causal activity model

Annotated activities:
- gja3 has gap junction hemi-channel activity [direct assay: PMID 15213236]
- gja3 acts causally upstream of or within cardiac muscle tissue morphogenesis [mutant phenotype: PMID 20675583]
- gja3 acts causally upstream of or within cell communication by electrical coupling [mutant phenotype: PMID 20675583]
- gja3 acts causally upstream of or within post-embryonic eye morphogenesis [mutant phenotype: PMID 15213236]
- gja3 acts causally upstream of or within regulation of heart contraction [mutant phenotype: PMID 15213236]
- gja3 acts causally upstream of or within cardiac conduction system development [mutant phenotype: PMID 20675583]
Other statements:
- gja3 (located in plasma membrane) [sequence similarity: PMID 15213236]